Teflubenzuron: biotransformation pathway (enviPath, EAWAG-SOIL)

Two studies (Schülter, 1985; and Croucher & Edwards, 1990) using a total of 2 soils were submitted to investigate the route of degradation of teflubenzuron under aerobic and anaerobic conditions in the laboratory. One metabolite, 3,5-dichloro-2,4-difluorophenylurea, reached a maximum level of 10.71% AR under aerobic conditions. A second metabolite, 3,5-dichloro-2,4-difluoroaniline, reached a maximum level of 8.43% AR under aerobic conditions. This second metabolite did not exceed 5% AR for successive time points in any study.